CRN1 (SGD:S000004421)
Organism: Saccharomyces cerevisiae S288C
Type: Gene Ontology causal activity model

Annotated activities:
- CRN1 has Arp2/3 complex binding; causally upstream of or within, positive effect (+) actin filament debranching [PMID 12499356, PMID 39826693]
- CRN1 has actin filament binding [PMID 9885246]
- CRN1 has microtubule binding [PMID 9885246]
- CRN1 acts in actin filament organization [PMID 9885246]
- CRN1 acts in actin cortical patch localization [PMID 18177206]
- CRN1 acts in microtubule-based process [PMID 9885246]
- CRN1 acts in positive regulation of Arp2/3 complex-mediated actin nucleation [PMID 21454476]
- CRN1 acts in negative regulation of Arp2/3 complex-mediated actin nucleation [PMID 21454476]
- CRN1 has protein-macromolecule adaptor activity [PMID 9885246]
Other statements:
- CRN1 (located in actin cortical patch) [PMID 9822583]